Data on one enzyme class from the literature (BRENDA) (part 4 of 4)
Reaction: Hydrolysis of (1->4)-beta-D-galactosidic linkages in agarose, giving the tetramer as the predominant product
Natural substrates and products in Vibrio harveyi: agarose + H2O => neoagarotetraose [Fukasawa 1987]
Inhibitors (-) in Vibrio harveyi: NaCl (at low concentrations, 1%, no effect between 3-8%) [Fukasawa 1987]
Specific activity in Vibrio harveyi: 22 µmol/min/mg [Fukasawa 1987]
Molecular weight in Vibrio harveyi: 49000 Da (gel filtration) [Fukasawa 1987]; 50000 Da (SDS-PAGE) [Fukasawa 1987]
pH optimum in Vibrio harveyi: 6 [Fukasawa 1987]
pH range in Vibrio harveyi: 5-9 (about 60% of activity) [Fukasawa 1987]
Thermal stability in Vibrio harveyi: 40 °C (not stable above) [Fukasawa 1987]; 45 °C (about 50% of activity) [Fukasawa 1987]; 55 °C (about 25% of activity) [Fukasawa 1987]
Natural substrates and products in Pseudoalteromonas antarctica: agarose + H2O => neoagarotetraose [Vera 1998]
Substrates and products in Pseudoalteromonas antarctica: agarose + H2O -> neoagarotetraose + neoagarohexaose [Fu 2010]
Specific activity in Pseudoalteromonas antarctica: 290 µmol/min/mg [Vera 1998]
Localisation in Pseudoalteromonas antarctica: extracellular [Vera 1998, Fu 2010]
Molecular weight in Pseudoalteromonas antarctica: 33000 Da (SDS-PAGE) [Vera 1998]; 33000 Da [Fu 2010]
pH optimum in Pseudoalteromonas antarctica: 7 [Vera 1998, Fu 2010]
Thermal stability in Pseudoalteromonas antarctica: 30 °C (stable up to 30°C) [Fu 2010]
Storage in Pseudoalteromonas antarctica: -20°C, a year [Vera 1998]
Substrates and products in Agarivorans albus YKW-34: agarose + H2O -> neoagarobiose + neoagarotetraose (product: about 75% neoagarobiose plus 25% neoagarotetraose) [Fu 2008a]; no substrate: alginate, carboxymethyl cellulose, fucoidan, kappa-carrageenan, lambda-carrageenan [Fu 2008a]; neoagarohexaose + H2O -> neoagarobiose [Fu 2008a]; neoagarotetraose + H2O -> neoagarobiose [Fu 2008a]; agarose + H2O -> neoagarohexaose + neoagarotetraose [Fu 2009]; neoagarotetraose can not be further hydrolyzed into neoagarobiose even after long incubation time [Fu 2009]; neoagarohexaose + H2O -> neoagarotetraose + neoagarobiose [Fu 2009]; agarose + H2O -> neoagarotetraose + neoagarobiose [Fu 2010]
Substrates and products in Bacillus sp. MK03: agarose + H2O -> neoagarotetraose + neoagarobiose [Fu 2010]
Localisation in Bacillus sp. MK03: extracellular [Fu 2010]
Subunits in Bacillus sp. MK03: x * 92000, SDS-PAGE [Fu 2010]
Molecular weight in Bacillus sp. MK03: 92000 Da (x * 92000, SDS-PAGE) [Fu 2010]; 113000 Da (gel filtration) [Fu 2010]
pH optimum in Bacillus sp. MK03: 7.6 [Fu 2010]
Temperature optimum in Bacillus sp. MK03: 40 °C [Fu 2010]
pH stability in Bacillus sp. MK03: 7.1-8.2 [Fu 2010]
Thermal stability in Bacillus sp. MK03: 35 °C (stable up to 35°C) [Fu 2010]
Substrates and products in Bacillus subtilis: agarose + H2O -> ? [Saraswathi 2011]
Subunits in Bacillus subtilis: x * 20000, SDS-PAGE [Saraswathi 2011]
Molecular weight in Bacillus subtilis: 20000 Da (x * 20000, SDS-PAGE) [Saraswathi 2011]
pH optimum in Bacillus subtilis: 8 [Saraswathi 2011]
Temperature optimum in Bacillus subtilis: 40 °C [Saraswathi 2011]
pH stability in Bacillus subtilis: 8 (the enzyme is stable at pH 8.0 after 30 min incubation) [Saraswathi 2011]
Thermal stability in Bacillus subtilis: 40 °C (the enzyme is stable at up to 40°C after 30 min incubation) [Saraswathi 2011]
Purification in Bacillus subtilis: ammonium sulfate precipitation and Sephadex gel filtration [Saraswathi 2011]
Natural substrates and products in Agarivorans sp. JA-1: agarose + H2O -> neoagarooctaose + ? (product: main product (26.7% of total products)) [Lee 2012]
Substrates and products in Agarivorans sp. JA-1: agarose + H2O -> neoagarosebiose (product: main product) [Lee 2006]; neoagarohexaose + H2O -> neoagarobiose [Lee 2006]; neoagarotetraose + H2O -> neoagarobiose [Lee 2006]; agar + H2O -> neoagarobiose + neoagarotetraose + neoagarohexaose [Lee 2008]; agarose + H2O -> neoagarotetraose + neoagarobiose [Fu 2010]
Natural substrates and products in Alteromonas sp. SY37-12: agar + H2O -> neoagarotetraose + neoagarohexaose (product: main products) [Wang 2005]
Substrates and products in Alteromonas sp. SY37-12: agar + H2O -> neoagarotetraose + neoagarohexaose [Wang 2005]; agarose + H2O -> neoagarotetraose [Fu 2010]; agarose + H2O -> neoagarotetraose + neoagarohexaose + neoagarooctaose [Fu 2010]
Substrates and products in Saccharophagus degradans 2-40: agarose + H2O -> ? [Fu 2010]
Localisation in Saccharophagus degradans 2-40: intracellular [Fu 2010]
Molecular weight in Saccharophagus degradans 2-40: 86000 Da (recombinant enzyme) [Fu 2010]; 87000 Da (recombinant enzyme) [Fu 2010]
Cloning in Saccharophagus degradans 2-40: expressed in Escherichia coli EPI300 cells [Fu 2010]
Substrates and products in Microbulbifer sp. CMC-5 (MTCC 9889): agar + H2O -> ? [Jonnadula 2011]; agarose + H2O -> neoagarotetraose + neoagarohexaose (product: neoagarotetraose and neoagarohexaose are the major products, neoagarooctaose is also observed as a minor end product) [Jonnadula 2011]; carboxymethyl cellulose + H2O -> ? [Jonnadula 2011]; chitin + H2O -> ? [Jonnadula 2011]; xylan + H2O -> ? [Jonnadula 2011]
Substrates and products in Catenovulum agarivorans YM01: agarose + H2O -> neoagarobiose [An 2018]; neoagarodecaose + H2O -> neoagarobiose [An 2018]; neoagarohexaose + H2O -> neoagarobiose [An 2018]; neoagarooctaose + H2O -> neoagarobiose [An 2018]; neoagarotetraose + H2O -> neoagarobiose [An 2018]
Natural substrates and products in Pseudomonas sp. W7: agarose + H2O => neoagarotetraose [Fukasawa 1987]
Substrates and products in Pseudomonas sp. W7: agarose + H2O -> neoagarotetraose [Fu 2010]
Substrates and products in Microbulbifer sp. JAMB-A94: agarose + H2O -> neoagarotetraose + ? (product: main product) [Ohta 2004a]; agarose + H2O -> neoagarotetraose + neoagarohexaose + neoagarobiose [Ohta 2004b]
Substrates and products in Saccharophagus degradans 2-40 / ATCC 43961: agarose + H2O -> neoagarotetraose + neoagarobiose (agarase I, principal enzyme) [Whitehead 2001]; agarose + H2O -> neoagarobiose (Aga50D has unique exo-lytic activity and is able to produce neoagarobiose directly from agarose) [Kim 2010]; agarose + H2O -> ? [Fu 2010]
Natural substrates and products in Acinetobacter sp. AG LSL-1: agarose + H2O -> neoagarohexaose + neoagarotetraose + neoagarobiose (an endo type glycosidase, which specifically cleaves beta-1,4 linkages found in agarose; product: neoagarobiose is the final hydrolysis product) [Lakshmikanth 2006]
Substrates and products in Acinetobacter sp. AG LSL-1: agarose + H2O -> neoagarobiose [Lakshmikanth 2006]; no substrate: kappa-carrageenan, alginate, cellulose, carboxymethyl cellulose [Lakshmikanth 2006]; alpha-1,3-glycosidase activity is not detected [Lakshmikanth 2006]
Substrates and products in Bacillus sp. (in: Bacteria) MK03: agarose + H2O -> neoagarotetraose + ? (product: main product) [Suzuki 2003]; neoagarohexaose + H2O -> neoagarotetraose + neoagarobiose [Suzuki 2003]
Substrates and products in Agarivorans sp. JAMB-A11: agarose + H2O -> agarotetraose + ? [Ohta 2005]; neoagarotetraose + H2O -> neoagarobiose [Ohta 2005]
Substrates and products in Alteromonas sp. C-1: agarose + H2O -> neoagarotetraose [Fu 2010]; agarose + H2O -> neoagarotetraose + neoagarohexaose + neoagarooctaose [Fu 2010]
Substrates and products in Cellvibrio sp. KY-YJ-3: agarose + H2O -> neoagarobiose + neoagarotetraose + neoagarohexaose (specific substrate; product: main products) [Rhee 2010]; the purified agarase fails to carboxymethyl-cellulose, dextran, soluble starch, pectin, and polygalacturonic acid [Rhee 2010]
Natural substrates and products in Halococcus sp. 197A: agar + H2O -> neoagarobiose + neoagarotetraose + neoagarohexaose (the enzyme degrades agarose into neoagarooligosaccharides. The neoagarooligosaccharides have various special biological activities, such as inhibition of bacterial growth, slowing down of starch degradation thereby reducing the calorific value of food, and providing anticancer, antivirus, and anti-oxidation activities) [Minegishi 2013]
Substrates and products in Halococcus sp. 197A: agar + H2O -> neoagarobiose + neoagarotetraose + neoagarohexaose (the enzyme releases degradation products in the order of neoagarohexose, neoagarotetraose and small quantity of neoagarobiose) [Minegishi 2013]
Natural substrates and products in Alteromonas sp. E-1: agarose + H2O => neoagarobiose [Kirimura 1999]
Substrates and products in Vibrio sp. F-6: agarose + H2O -> neoagarotetraose + neoagarohexaose (product: main hydrolysates of agarose by agarase AG-a are neoagarotetraose (48%), neoagarohexaose (50%), and neoagarobiose (2%)) [Fu 2008b]
Natural substrates and products in Zobellia galactanivorans KCTC 12921: agarose + H2O -> neoagarotetraose [Jang 2010]
Substrates and products in Microbulbifer thermotolerans JAMB-A94: agarose + H2O -> neoagarotetraose [Fu 2010]
Substrates and products in Pseudoalteromonas antarctica N-1: agarose + H2O -> neoagarotetraose + neoagarohexaose [Fu 2010]
Substrates and products in Pseudomonas sp. SK38: agarose + H2O -> ? [Fu 2010]
Substrates and products in Vibrio sp. JT0107: agarose + H2O -> neoagarotetraose + neoagarobiose [Fu 2010]
Substrates and products in Vibrio sp. V134: agarose + H2O -> neoagarotetraose + neoagarohexaose [Fu 2010]
Substrates and products in Vibrio sp. CN41: agarose + H2O -> neoagarotetraose [Liao 2011]
Substrates and products in Streptomyces coelicolor A3(2): agarose + H2O -> neoagarotetraose + neoagarohexaose [Temuujin 2011]
Substrates and products in Flammeovirga yaeyamensis YT: agarose + H2O -> neoagarobiose + neoagarotetraose (product: main hydrolytic products) [Yang 2011]
Natural substrates and products in Cellvibrio sp. OA-2007: agarose + H2O -> neoagarobiose + neoagarotetraose + neoagarohexaose [Ariga 2012]

Enzyme: EC 3.2.1.81: beta-agarase.
Protein in Vibrio harveyi: studied in [Fukasawa 1987]
Protein in Pseudoalteromonas antarctica: studied in [Vera 1998, Fu 2010]
Protein in Agarivorans albus YKW-34: isolated from gut of a turban shell [Fu 2008a]; agaB34 (A8W969) [Fu 2009, Fu 2010]
Protein in Bacillus sp. MK03: studied in [Fu 2010]
Protein in Bacillus subtilis: studied in [Saraswathi 2011]
Names used in Bacillus subtilis: AgaA [Saraswathi 2011]
Protein in Agarivorans sp. JA-1: studied in [Lee 2006, Lee 2008]; A1E2A6 [Fu 2010]; K7WTF8 [Lee 2012]
Protein in Alteromonas sp. SY37-12: SY37-12 [Wang 2005]; studied in [Fu 2010]
Protein in Saccharophagus degradans 2-40: aga86C (Q21HB9), aga50A (Q21LJ1) [Fu 2010]
Protein in Microbulbifer sp. CMC-5 (MTCC 9889): studied in [Jonnadula 2011]
Protein in Catenovulum agarivorans YM01: A0A286PT85 [An 2018]
Protein in Pseudomonas sp. W7: W7 [Fukasawa 1987]; studied in [Yoon 2003]; pjaA (Q9KK55) [Fu 2010]
Protein in Microbulbifer sp. JAMB-A94: JAMB-A94 [Ohta 2004a]; studied in [Ohta 2004b]; strain JAMB-A3 [Ohta 2004c]
Protein in Saccharophagus degradans 2-40 / ATCC 43961: studied in [Whitehead 2001, Kim 2010]; aga86E (Q21HB4), aga50B (Q21HC5), aga16B (Q21LJ2) [Fu 2010]
Protein in Acinetobacter sp. AG LSL-1: enzyme is inducible by agar and not repressed by other simple sugars. NaCl is not required for growth or production of agarase. Enzyme belongs to group III beta-agarase family [Lakshmikanth 2006]
Protein in Bacillus sp. (in: Bacteria) MK03: MK03 [Suzuki 2003]
Protein in Agarivorans sp. JAMB-A11: studied in [Ohta 2005]
Protein in Alteromonas sp. C-1: studied in [Fu 2010]
Protein in Cellvibrio sp. KY-YJ-3: studied in [Rhee 2010]
Protein in Halococcus sp. 197A: studied in [Minegishi 2013]
Protein in Alteromonas sp. E-1: E-1 [Kirimura 1999]
Protein in Vibrio sp. F-6: studied in [Fu 2008b]
Protein in Zobellia galactanivorans KCTC 12921: studied in [Jang 2010]
Protein in Microbulbifer thermotolerans JAMB-A94: agaA (Q6F4N4) [Fu 2010]
Protein in Pseudoalteromonas antarctica N-1: studied in [Fu 2010]
Protein in Pseudomonas sp. SK38: studied in [Fu 2010]
Protein in Vibrio sp. JT0107: studied in [Fu 2010]
Protein in Vibrio sp. V134: agaV (A1E2B6) [Fu 2010]
Protein in Vibrio sp. CN41: aga41A (G3CHF0) [Liao 2011]
Protein in Streptomyces coelicolor A3(2): studied in [Temuujin 2011]
Protein in Flammeovirga yaeyamensis YT: agaYT (G0ZDR5) [Yang 2011]
Protein in Cellvibrio sp. OA-2007: B3IXL6 [Ariga 2012]
Protein in Zobellia galactanivorans Dsij: agaA (G0L322) (Dsij) [Allouch 2004b]
Protein in Vibrio sp. V143: studied in [Zhang 2007a]

References:
[Fukasawa 1987] Fukasawa, S.; Kobayashi, H. Properties of the agarase from a luminous bacterium, Vibrio harveyi (1987), Agric. Biol. Chem., 51, 269-270.
[Vera 1998] Vera, J.; Alvarez, R.; Murano, E.; Slebe, J.C.; Leon, O. Identification of a marine agrolytic Pseudoalteromonas isolate and characterization of its extracellular agarase (1998), Appl. Environ. Microbiol., 64, 4378-4383.
[Kirimura 1999] Kirimura, K.; Masuda, N.; Iwasaki,Y.; Nakagawa, H.; Kobayashi, R.; Usami, S. Purification and characterization of a novel beta-agarase from an alkalophilic bacterium, Alteromonas sp. E-1 (1999), J. Biosci., 87, 436-441.
[Ohta 2004a] Ohta, Y.; Hatada, Y.; Nogi, Y.; Miyazaki, M.; Li, Z.; Akita, M.; Hidaka, Y.; Goda, S.; Ito, S.; Horikoshi, K. Enzymatic properties and nucleotide and amino acid sequences of a thermostable beta-agarase from a novel species of deep-sea Microbulbifer (2004), Appl. Microbiol. Biotechnol., 64, 505-514.
[Whitehead 2001] Whitehead, L.A.; Stosz, S.K.; Weiner, R.M. Characterization of the agarase system of a multiple carbohydrate degrading marine bacterium (2001), Cytobios, 106 Suppl 1, 99-117.
[Suzuki 2003] Suzuki, H.; Sawai, Y.; Suzuki, T.; Kawai, K. Purification and characterization of an extracellular beta-agarase from Bacillus sp. MK03 (2003), J. Biosci. Bioeng., 95, 328-334.
[Yoon 2003] Yoon, S.C.; Lee, J.H.; Ahn, S.H.; Lee, E.M.; Park, E.M.; Kong, I.S. Purification and comparison of properties of the C-terminus truncated agarase of Pseudomonas sp. W7 (2003), J. Microbiol. Biotechnol., 13, 767-772.
[Wang 2005] Wang, J.; Mou, H.; Jiang, X.; Guan, H. Characterization of a novel beta-agarase from marine Alteromonas sp. SY37-12 and its degrading products (2005), Appl. Microbiol. Biotechnol., 71, 833-839.
[Ohta 2004b] Ohta, Y.; Nogi, Y.; Miyazaki, M.; Li, Z.; Hatada, Y.; Ito, S.; Horikoshi, K. Enzymatic properties and nucleotide and amino acid sequences of a thermostable beta-agarase from the novel marine isolate, JAMB-A94 (2004), Biosci. Biotechnol. Biochem., 68, 1073-1081.
[Ohta 2005] Ohta, Y.; Hatada, Y.; Ito, S.; Horikoshi, K. High-level expression of a neoagarobiose-producing beta-agarase gene from Agarivorans sp. JAMB-A11 in Bacillus subtilis and enzymic properties of the recombinant enzyme (2005), Biotechnol. Appl. Biochem., 41, 183-191.
[Ohta 2004c] Ohta, Y.; Hatada, Y.; Nogi, Y.; Li, Z.; Zhang, H.; Ito, S.; Horikoshi, K. Thermostable beta-agarase from a deep-sea Microbulbifer isolate (2004), J. Appl. Glycosci., 51, 203-210.
[Allouch 2004b] Allouch, J.; Helbert, W.; Henrissat, B.; Czjzek, M. Parallel substrate binding sites in a beta-agarase suggest a novel mode of action on double-helical agarose (2004), Structure, 12, 623-632.
[Zhang 2007a] Zhang, W.W.; Sun, L. Cloning, characterization, and molecular application of a beta-agarase gene from Vibrio sp. strain V134 (2007), Appl. Environ. Microbiol., 73, 2825-2831.
[Fu 2008a] Fu, X.T.; Lin, H.; Kim, S.M. Purification and characterization of a novel beta-agarase, AgaA34, from Agarivorans albus YKW-34 (2008), Appl. Microbiol. Biotechnol., 78, 265-273.
[Lee 2006] Lee, D.G.; Park, G.T.; Kim, N.Y.; Lee, E.J.; Jang, M.K.; Shin, Y.G.; Park, G.S.; Kim, T.M.; Lee, J.H.; Lee, J.H.; Kim, S.J.; Lee, S.H. Cloning, expression, and characterization of a glycoside hydrolase family 50 beta-agarase from a marine Agarivorans isolate (2006), Biotechnol. Lett., 28, 1925-1932.
[Lee 2008] Lee, D.G.; Jang, M.K.; Lee, O.H.; Kim, N.Y.; Ju, S.A.; Lee, S.H. Over-production of a glycoside hydrolase family 50 beta-agarase from Agarivorans sp. JA-1 in Bacillus subtilis and the whitening effect of its product (2008), Biotechnol. Lett., 30, 911-918.
[Lakshmikanth 2006] Lakshmikanth, M.; Manohar, S.; Souche, Y.; Lalitha, J. Extracellular beta-agarase LSL-1 producing neoagarobiose from a newly isolated agar-liquefying soil bacterium, Acinetobacter sp., AG LSL-1 (2006), World J. Microbiol. Biotechnol., 22, 1087-1094.
[Fu 2008b] Fu, W.; Han, B.; Duan, D.; Liu, W.; Wang, C. Purification and characterization of agarases from a marine bacterium Vibrio sp. F-6 (2008), J. Ind. Microbiol. Biotechnol., 35, 915-922.
[Fu 2009] Fu, X.T.; Pan, C.H.; Lin, H.; Kim, S.M. Gene cloning, expression, and characterization of a beta-agarase, AgaB34, from Agarivorans albus YKW-34 (2009), J. Microbiol. Biotechnol., 19, 257-264.
[Kim 2010] Kim, H.T.; Lee, S.; Lee, D.; Kim, H.S.; Bang, W.G.; Kim, K.H.; Choi, I.G. Overexpression and molecular characterization of Aga50D from Saccharophagus degradans 2-40: an exo-type beta-agarase producing neoagarobiose (2010), Appl. Microbiol. Biotechnol., 86, 227-234.
[Jang 2010] Jang, M.K.; Lee, S.W.; Lee, D.G.; Kim, N.Y.; Yu, K.H.; Jang, H.J.; Kim, S.; Kim, A.; Lee, S.H. Enhancement of the thermostability of a recombinant beta-agarase, AgaB, from Zobellia galactanivorans by random mutagenesis (2010), Biotechnol. Lett., 32, 943-949.
[Fu 2010] Fu, X.T.; Kim, S.M. Agarase: review of major sources, categories, purification method, enzyme characteristics and applications (2010), Mar. drugs, 8, 200-218.
[Saraswathi 2011] Saraswathi, S.; Vasanthabharathi, V.; Kalaiselvi, V.; Jayalakshmi, S. Characterization and optimization of agarase from an estuarine Bacillus subtilis (2011), Afr. J. Microbiol. Res., 5, 2960-2968.
[Liao 2011] Liao, L.; Xu, X.W.; Jiang, X.W.; Cao, Y.; Yi, N.; Huo, Y.Y.; Wu, Y.H.; Zhu, X.F.; Zhang, X.Q.; Wu, M. Cloning, expression, and characterization of a new beta-agarase from Vibrio sp. strain CN41 (2011), Appl. Environ. Microbiol., 77, 7077-7079.
[Temuujin 2011] Temuujin, U.; Chi, W.J.; Lee, S.Y.; Chang, Y.K.; Hong, S.K. Overexpression and biochemical characterization of DagA from Streptomyces coelicolor A3(2): an endo-type beta-agarase producing neoagarotetraose and neoagarohexaose (2011), Appl. Microbiol. Biotechnol., 92, 749-759.
[Jonnadula 2011] Jonnadula, R.; Ghadi, S. Purification and characterization of beta-agarase from seaweed decomposing bacterium Microbulbifer sp. strain CMC-5 (2011), Biotechnol. Bioprocess Eng., 16, 513-519.
[Yang 2011] Yang, J.I.; Chen, L.C.; Shih, Y.Y.; Hsieh, C.; Chen, C.Y.; Chen, W.M.; Chen, C.C. Cloning and characterization of beta-agarase AgaYT from Flammeovirga yaeyamensis strain YT (2011), J. Biosci. Bioeng., 112, 225-232.
[Rhee 2010] Rhee, Y.J.; Han, C.R.; Kim, W.C.; Jun, D.Y.; Rhee, I.K.; Kim, Y.H. Isolation of a novel freshwater agarolytic Cellvibrio sp. KY-YJ-3 and characterization of its extracellular beta-agarase (2010), J. Microbiol. Biotechnol., 20, 1378-1385.
[Minegishi 2013] Minegishi, H.; Shimane, Y.; Echigo, A.; Ohta, Y.; Hatada, Y.; Kamekura, M.; Maruyama, T.; Usami, R. Thermophilic and halophilic beta-agarase from a halophilic archaeon Halococcus sp. 197A (2013), Extremophiles, 17, 931-939.
[Ariga 2012] Ariga, O.; Inoue, T.; Kubo, H.; Minami, K.; Nakamura, M.; Iwai, M.; Moriyama, H.; Yanagisawa, M.; Nakasaki, K. Cloning of agarase gene from non-marine agarolytic bacterium Cellvibrio sp. (2012), J. Microbiol. Biotechnol., 22, 1237-1244.
[Lee 2012] Lee, D.G.; Jeon, M.J.; Lee, S.H. Cloning, expression, and characterization of a glycoside hydrolase family 118 beta-agarase from Agarivorans sp. JA-1 (2012), J. Microbiol. Biotechnol., 22, 1692-1697.
[An 2018] An, K.; Shi, X.; Cui, F.; Cheng, J.; Liu, N.; Zhao, X.; Zhang, X.H. Characterization and overexpression of a glycosyl hydrolase family 16 beta-agarase YM01-1 from marine bacterium Catenovulum agarivorans YM01T (2018), Protein Expr. Purif., 143, 1-8 .